Organism: Mycobacterium marinum M
Source: RegPrecise 3
Regulator type: Transcription factor
Regulation mode: repressor
Size: 4 genes in 2 operons
Method: comparative genomics reconstruction; positions are relative to the first gene's start codon

Regulated operons:
Operon nrdH-nrdI-nrdE
  Sites: TCCGAACATCTTGTAT at -269 (score 4.7); CCCCTAGGTGTAGTGT at -237 (score 5.1)
  nrdH (MMAR_1640): Glutaredoxin-like protein NrdH, required for reduction of Ribonucleotide reductase class Ib
  nrdI (MMAR_1641): Ribonucleotide reduction protein NrdI
  nrdE (MMAR_1642): Ribonucleotide reductase of class Ib (aerobic), alpha subunit (EC 1.17.4.1)
Operon nrdF
  Sites: ACACAACTTCTTGTGT at -119 (score 5); CCCCTACGGGTAGTGT at -87 (score 4.8)
  nrdF (MMAR_1647): Ribonucleotide reductase of class Ib (aerobic), beta subunit (EC 1.17.4.1)

Regulon: NrdR regulon
Biological process: Deoxyribonucleotide biosynthesis
Effector: Deoxyribonucleotides
Regulator family: NrdR
Regulator locus tag: MMAR_1994
Regulog: NrdR - Mycobacteriaceae
